Organism: Homo sapiens

Regulation collected from pathway and interaction resources:
1. RPS27A+UBA1 complex activates [this gene product] [SIGNOR; PMID 34199813]
2. RPS27A+UBA6 complex activates [this gene product] [SIGNOR; PMID 34199813]
3. UBA1+UBA52 complex activates [this gene product] [SIGNOR; PMID 34199813]
4. UBA1+UBB complex activates [this gene product] [SIGNOR; PMID 34199813]
5. UBA1+UBC complex activates [this gene product] [SIGNOR; PMID 34199813]
6. UBA52+UBA6 complex activates [this gene product] [SIGNOR; PMID 34199813]
7. UBA6+UBB complex activates [this gene product] [SIGNOR; PMID 34199813]
8. UBA6+UBC complex activates [this gene product] [SIGNOR; PMID 34199813]
9. Signalling regulators without a cited paper, each activates [this gene product]: SUMO1 [Wang]
10. AR (Androgen receptor) regulates transcription of [this gene product] [HTRIdb; PMID 20610535]
11. FOXP3 (Forkhead box protein P3) regulates transcription of [this gene product] [HTRIdb; PMID 20554955]
12. STAT3 (Signal transducer and activator of transcription 3) induces transcription of [this gene product] [ExTRI, NTNU.Curated; PMID 20965886]
13. Binding partners, no direction known: AMFR [BioGRID, HINT, Lit-BM-17; PMID 19560420, 12847084, 19661182, 21209460, 22101235, 25451919, 31061093]; DIO2 [BioGRID, HINT, Lit-BM-17; PMID 12933904, 17452445]; PRKN [HINT, HPRD, SPIKE; PMID 15603737, 16862145, 20940148, 33730565, 35191952, 11439185, 16189514]; [this gene product] [HINT, HPRD; PMID 10521492, 20061386]

Intercellular roles and location: intracellular

Target: UBE2G1
Identifier: P62253
Protein name: Ubiquitin-conjugating enzyme E2 G1